A drug

Properties
* Formula: C31H33N3O6S
* Exact mass: 575.2090
* Mol weight: 575.68

Efficacy
* Antiasthmatic, Leukotriene receptor antagonist

Diseases
* Asthma

Targets
* CYSLTR1

Pathways of the targets
* Calcium signaling pathway (hsa04020)
* Neuroactive ligand-receptor interaction (hsa04080)

Class
* Anti-allergic agent
* DG01541  Cysteinyl leukotriene receptor antagonist

Name of this drug: Zafirlukast (JAN/USAN/INN)
KEGG drug D00411
Also called: Accolate (TN)

Classification
* Anatomical Therapeutic Chemical (ATC) classification > R RESPIRATORY SYSTEM > R03 DRUGS FOR OBSTRUCTIVE AIRWAY DISEASES > R03D OTHER SYSTEMIC DRUGS FOR OBSTRUCTIVE AIRWAY DISEASES > R03DC Leukotriene receptor antagonists > R03DC01 Zafirlukast
* USP drug classification > Respiratory Tract/Pulmonary Agents > Antileukotrienes > Zafirlukast
* Drug groups > Anti-allergic agent > DG01541  Cysteinyl leukotriene receptor antagonist
* Target-based classification of drugs > G Protein-coupled receptors > Rhodopsin family > Cysteinyl leukotriene > CYSLTR1
* New drug approvals in Japan [br08318.html] > Drugs with new active ingredients

Comment
* Same as: C07206
* ATC code: R03DC01
* Product: D00411<US>

Cross-references
* CAS: 107753-78-6
* PubChem: 7847477
* ChEBI: 10100
* PDB-CCD: ZLK[PDBj]
* LigandBox: D00411
* NIKKAJI: J322.324H
